Pathway: isopentenyl diphosphate biosynthesis via DXP pathway
Organism: Listeria monocytogenes serotype 4b (strain CLIP80459)

Class: Isoprenoid biosynthesis

Sub-pathway: isopentenyl diphosphate from 1-deoxy-D-xylulose 5-phosphate
Step 1 of 6: 1-deoxy-D-xylulose 5-phosphate reductoisomerase, gene dxr (Lm4b_01325), UniProt C1L2M3, EC 1.1.1.267
  1-deoxy-D-xylulose 5-phosphate + NADPH + H(+) => 2-C-methyl-D-erythritol 4-phosphate + NADP(+) [RHEA:13717]
  Cofactors: Mg(2+), Mn(2+)
  Evidence for the pathway: by sequence model
Step 3 of 6: 4-diphosphocytidyl-2-C-methyl-D-erythritol kinase, gene ispE (Lm4b_00187), UniProt C1KYC3, EC 2.7.1.148
  4-CDP-2-C-methyl-D-erythritol + ATP = 4-CDP-2-C-methyl-D-erythritol 2-phosphate + ADP + H(+) [RHEA:18437]
  Evidence for the pathway: by sequence model
Step 4 of 6: 2-C-methyl-D-erythritol 2,4-cyclodiphosphate synthase, gene ispF (Lm4b_00256), UniProt C1KYG9, EC 4.6.1.12
  4-CDP-2-C-methyl-D-erythritol 2-phosphate = 2-C-methyl-D-erythritol 2,4-cyclic diphosphate + CMP [RHEA:23864]
  Cofactors: a divalent metal cation
  Evidence for the pathway: by sequence model
Step 5 of 6: 4-hydroxy-3-methylbut-2-en-1-yl diphosphate synthase (flavodoxin), gene ispG (Lm4b_01451), UniProt C1L2Z7, EC 1.17.7.3
  (2E)-4-hydroxy-3-methylbut-2-enyl diphosphate + oxidized [flavodoxin] + H2O + 2 H(+) = 2-C-methyl-D-erythritol 2,4-cyclic diphosphate + reduced [flavodoxin] [RHEA:43604]
  Cofactors: [4Fe-4S] cluster
  Evidence for the pathway: by sequence model
Step 6 of 6: 4-hydroxy-3-methylbut-2-enyl diphosphate reductase, gene ispH (Lm4b_01461), UniProt C1KV98, EC 1.17.7.4
  isopentenyl diphosphate + 2 oxidized [2Fe-2S]-[ferredoxin] + H2O = (2E)-4-hydroxy-3-methylbut-2-enyl diphosphate + 2 reduced [2Fe-2S]-[ferredoxin] + 2 H(+) [RHEA:24488]
  dimethylallyl diphosphate + 2 oxidized [2Fe-2S]-[ferredoxin] + H2O = (2E)-4-hydroxy-3-methylbut-2-enyl diphosphate + 2 reduced [2Fe-2S]-[ferredoxin] + 2 H(+) [RHEA:24825]
  Cofactors: [4Fe-4S] cluster
  Function: Catalyzes the conversion of 1-hydroxy-2-methyl-2-(E)-butenyl 4-diphosphate (HMBPP) into a mixture of isopentenyl diphosphate (IPP) and dimethylallyl diphosphate (DMAPP). Acts in the terminal step of the DOXP/MEP pathway for isoprenoid precursor biosynthesis.
  Evidence for the pathway: by sequence model
